mcl1a (ZFIN:ZDB-GENE-000511-7)
Organism: Danio rerio
Type: Gene Ontology causal activity model

Annotated activities:
- mcl1a acts causally upstream of or within negative regulation of endopeptidase activity [PMID 16888646]
- mcl1a acts causally upstream of or within chordate embryonic development [PMID 16888646]
- mcl1a acts causally upstream of or within negative regulation of apoptotic process [PMID 16888646]
- mcl1a acts causally upstream of or within tissue homeostasis [PMID 16273521]